PAXIP1: innate immunity interactions
Curated in InnateDB. Organism: Homo sapiens.

PAXIP1 interacts with ELAVL1 (physical association; PAXIP1 rna). anti bait coimmunoprecipitation, epithelial cell, cervical cancer cell line, PMID 19322201